pyridoxal 5'-phosphate salvage I

Organism: Saccharomyces cerevisiae S288C
Source: YeastPathways SGD 22.5

Identifier: PLPSAL-PWY
Synonyms: vitamin B6 salvage I
Pathway class: Vitamin B6 Biosynthesis
Evidence: computational, experimental
References: PMID 15483325, 17696614

Summary:
Pyridoxal phosphate (PLP) is the active form of vitamin B6 and is a cofactor in many reactions of amino acid metabolism. Pyridoxine (PN), pyridoxamine (PM), pyridoxal (PL), pyridoxine 5'-phosphate (PNP) and pyridoxamine 5'-phosphate (PMP) are all forms of vitamin B6 that can be converted to PLP via the PLP salvage pathway. Most unicellular organisms and plants can synthesize PLP, whereas mammals cannot and require vitamin B6 in their diet. Thus far, three PLP biosynthetic pathways have been characterized: the de novo PLP biosynthesis pathway as characterized in Escherichia coli [PMID 12686115], the de novo PLP biosynthesis pathway as being studied in fungi [PMID 15483325, 14764090], and the PLP salvage pathway [PMID 15483325, 17696614, 8764513, 9537380]. Saccharomyces cerevisiae synthesize PLP via the fungal type de novo PLP synthesis pathway and the PLP salvage pathway [PMID 7896706, 17696614, 15483325, 14764090]. Extracellular PN, PL and PM are transported into the cell by Tpn1p, a member of the purine-cytosine permease family [PMID 12649274].

Reactions in order:
1. ATP + pyridoxamine => H+ + ADP + pyridoxamine 5'-phosphate (EC 2.7.1.35; PYRAMKIN-RXN)
   enzyme: pyridoxamine kinase, encoded by BUD16 (YEL029C)
   enzyme: putative pyridoxal kinase, encoded by BUD17 (YNR027W)
2. oxygen + H2O + pyridoxamine 5'-phosphate => ammonium + hydrogen peroxide + pyridoxal 5'-phosphate (EC 1.4.3.5; PMPOXI-RXN)
   enzyme: pyridoxiamine 5'- phosphate oxidase, encoded by PDX3 (YBR035C)
3. ATP + pyridoxine => H+ + ADP + pyridoxine 5'-phosphate (EC 2.7.1.35; PNKIN-RXN)
   enzyme: pyridoxine kinase, encoded by BUD16 (YEL029C); evidence: computational, experimental, PMID 15483325, 17696614
   enzyme: putative pyridoxal kinase, encoded by BUD17 (YNR027W)
4. oxygen + pyridoxine 5'-phosphate => hydrogen peroxide + pyridoxal 5'-phosphate (EC 1.4.3.5; PNPOXI-RXN)
   enzyme: pyridoxine 5'-phosphate oxidase, encoded by PDX3 (YBR035C); cofactors: FMN; evidence: experimental, PMID 7896706
5. ATP + pyridoxal => H+ + ADP + pyridoxal 5'-phosphate (EC 2.7.1.35; PYRIDOXKIN-RXN)
   enzyme: pyridoxal kinase, encoded by BUD16 (YEL029C)
   enzyme: putative pyridoxal kinase, encoded by BUD17 (YNR027W)

Genes (3): BUD16, BUD17, PDX3
